Reaction: Photon (680nm-700nm) [side 1] = Photon (680nm-700nm) [side 2]
Mass and charge balanced. Transport between compartments.

The same reaction in each source database:
- BiGG: Photon (680nm-700nm) [model boundary] = Photon (680nm-700nm) [extracellular]

Names: Modeling: exchange reaction, photon absorption (680-700nm)

Source identifiers: BiGG EX_photon690_e
MetaNetX MNXR157049
